L-histidine degradation into L-glutamate in Brucella anthropi (strain ATCC 49188 / DSM 6882 / CCUG 24695 / JCM 21032 / LMG 3331 / NBRC 15819 / NCTC 12168 / Alc 37) (Ochrobactrum anthropi)

Class: Amino-acid degradation

Sub-pathway: N-formimidoyl-L-glutamate from L-histidine
Step 1 of 3: Histidine ammonia-lyase, gene hutH (Oant_1435), UniProt A6WYU8, EC 4.3.1.3
  L-histidine = trans-urocanate + NH4(+) [RHEA:21232]
  Location: Cytoplasm
  Evidence for the pathway: by sequence model
Step 2 of 3: Urocanate hydratase, gene hutU (Oant_1433), UniProt A6WYU6, EC 4.2.1.49
  4-imidazolone-5-propanoate = trans-urocanate + H2O [RHEA:13101]
  Cofactors: NAD(+)
  Location: Cytoplasm
  Evidence for the pathway: by sequence model
Step 3 of 3: Imidazolonepropionase, gene hutI (Oant_1436), UniProt A6WYU9, EC 3.5.2.7
  4-imidazolone-5-propanoate + H2O = N-formimidoyl-L-glutamate [RHEA:23660]
  Cofactors: Zn(2+), Fe(3+)
  Location: Cytoplasm
  Evidence for the pathway: by sequence model
